varespladib
Ophiophagus hannah, Comparative Toxicogenomics Database, MeSH C117948

Effects on cell and tissue processes:
- varespladib results in decreased phospholipase A2 activity (PMID 27571102)
